1,2-dithiol-3-thione
Homo sapiens, Comparative Toxicogenomics Database, MeSH C049325

1,2-dithiol-3-thione results in increased expression of mRNA:
- GSR, NQO1 (PMID 19408115)
- GCLC (PMID 19073213)

1,2-dithiol-3-thione results in increased activity of protein:
- GSR, NQO1 (PMID 19408115)

1,2-dithiol-3-thione results in decreased expression of protein:
- IVL (PMID 10769631)

Interactions in context:
- 1,2-dithiol-3-thione results in increased expression of and results in increased activity of NQO1 protein (PMID 25179160)
- 1,2-dithiol-3-thione results in increased expression of and results in increased activity of PTGR1 protein (PMID 25179160)
- 1,2-dithiol-3-thione results in increased expression of and results in increased activity of TXNRD1 protein (PMID 25179160)

Effects on cell and tissue processes:
- 1,2-dithiol-3-thione promotes the reaction [irofulven results in decreased cell population proliferation], in HT29 Cells (PMID 25179160)
